# Sulfadimethoxine sodium
KEGG compound C18386

Properties:
Formula: C12H13N4O4S. Na
Exact mass: 332.0555
Mol weight: 332.31

Comment:
Same as: D08538

Cross-references:
CAS: 1037-50-9
PubChem: 124489060
ChEBI: 81722
